Pathway figure: Genomic Analysis of Sphingopyxis sp. USTB-05 for Biodegrading Cyanobacterial Hepatotoxins
Paper: Genomic Analysis of Sphingopyxis sp. USTB-05 for Biodegrading Cyanobacterial Hepatotoxins. Chao Liu, et al. Toxins (Basel). 2022 May;14(5):333. PMC9144602, F4

Caption: The metabolism pathway for biodegrading cyanobacterial hepatotoxins by Sphingopyxis sp. USTB-05. In this purposed metabolism pathway, MC-LR, MC-YR, MC-RR and [D-Asp1]NOD are enzymatically hydrolyzed by glutamate protease USTB-05-A to produce linearized MC-LR, MC-YR, MC-RR and [D-Asp1]NOD, which are further biodegraded by USTB-05-B or USTB-05-C to tetrapeptide or Adda. Tetrapeptide is disassimilated to Adda by tetrapeptidease. After, Adda is biodegraded into PA, which is further biodegraded by the unannotated enzymes to PA-CoA. Then PA-CoA is biodegraded to acetyl-CoA by the corresponding Phenylacetic-CoAase; 2-(1,2-Epoxy-1,2-dihydrophenyl) acetyl-CoAase; 2-Oxepin-2(3H)-ylideneacetyl-CoAase; 3-Oxo-5,6-dehydrosuberyl-CoA semialdehydease and 3-Oxo-5,6-didehydrosuberoyl-CoAase. Ultimately, acetyl-CoA is completely converted to CO2 via the TCA cycle. The dashed line indexes the sites of bond-breakage. The red boxes represent that these genes are found in Sphingopyxis sp. USTB-05 genome. The purple or white boxes represent that these genes are not noted in Sphingopyxis sp. USTB-05 genome.
